Organism: Homo sapiens
Source: miRTarBase
Content: experimentally tested microRNA to target interactions; genes are those of the organism named

Weak evidence from HITS-CLIP, PMID 19536157 (6):
ABCF2 BMPR2 DIP2A RBM8A TUBD1 URM1

Weak evidence from HITS-CLIP, PMID 23313552 (1):
KIAA1143

Weak evidence from HITS-CLIP, PMID 23824327 (19):
- PXMP4 (peroxisomal membrane protein 4)
- TNFSF15 (TNF superfamily member 15)
- IKZF5 (IKAROS family zinc finger 5)
- ACTR1A (actin related protein 1A)
- SLC35B3 (solute carrier family 35 member B3)
- INMT (indolethylamine N-methyltransferase)
- DDHD1 (DDHD domain containing 1)
- BARHL2 (BarH like homeobox 2)
- YY2 (YY2 transcription factor)
- ARNT (aryl hydrocarbon receptor nuclear translocator)
- NLGN4X (neuroligin 4 X-linked)
- SLC35F6 (solute carrier family 35 member F6)
- RAPGEF1 (Rap guanine nucleotide exchange factor 1)
- FAM13B (family with sequence similarity 13 member B)
- GRAP2 (GRB2 related adaptor protein 2)
- PPM1L (protein phosphatase, Mg2+/Mn2+ dependent 1L)
- RC3H1 (ring finger and CCCH-type domains 1)
- CDK9 (cyclin dependent kinase 9)
- MTAP (methylthioadenosine phosphorylase)

Weak evidence from HITS-CLIP, PMID 27418678 (6):
RUNX1T1 ZNF502 PSMB9 MOG NAA20 ARSD

Weak evidence from PAR-CLIP, PMID 21572407 (2):
- PNN (pinin, desmosome associated protein)
- ZNF410 (zinc finger protein 410)

Weak evidence from PAR-CLIP, PMID 22012620 (2):
- EPHX4 (epoxide hydrolase 4)
- MAP10 (microtubule associated protein 10)

Weak evidence from PAR-CLIP, PMID 22100165 (1):
SELENOF

Weak evidence from PAR-CLIP, PMID 22291592 (1):
- XBP1P1 (X-box binding protein 1 pseudogene 1)

Weak evidence from PAR-CLIP, PMID 23446348 (2):
- CEBPG (CCAAT enhancer binding protein gamma)
- ZNF732 (zinc finger protein 732)

Weak evidence from PAR-CLIP, PMID 23592263 (2):
EIF1AX, ZNFX1

Weak evidence from PAR-CLIP, PMID 24398324 (3):
MTRNR2L3, MTRNR2L10, PARD6B

Weak evidence from PAR-CLIP, PMID 27292025 (6):
- NUDT3 (nudix hydrolase 3)
- STAR (steroidogenic acute regulatory protein)
- SMYD4 (SET and MYND domain containing 4)
- ZYG11B (zyg-11 family member B, cell cycle regulator)
- NDNF (neuron derived neurotrophic factor)
- SHMT1 (serine hydroxymethyltransferase 1)

microRNA: hsa-miR-550b-3p
